Pathway figure: Mechanisms of action of five FAK inhibitors in lung cancer and ALI include Defactinib, GSK2256098, and PF-562271, which regulate tumor cell migration, proliferation, invasion, and survival through the FAK/p53 and FAK/RAS/RAF pathways
Paper: Targeting Focal Adhesion Kinase in Lung Diseases: Current Progress and Future Directions. Ziyu Wan, et al. Biomolecules. 2025 Sep;15(9). PMC12467356, F2

Caption: The mechanisms of action of five FAK inhibitors in lung cancer and ALI include Defactinib, GSK2256098, and PF-562271, which regulate tumor cell migration, proliferation, invasion, and survival through the FAK/p53 and FAK/RAS/RAF pathways. Additionally, APG-2449 modulates the migration, proliferation, invasion, and survival of NSCLC and ovarian cancer cell lines via the FAK/PI3K-AKT pathway. Furthermore, Simvastatin decreases the expression of inflammatory factors, such as IL-6 and IL-8, via the FAK/MAPK/NFκB signaling pathway. Additionally, it enhances lung barrier function and reduces pulmonary microvascular permeability. PND-1186 exerts anti-inflammatory effects through the FAK-TAK1-MAPKs/NFκB pathway, leading to reduced expression of inflammatory factors. Arrows indicate activation (→) and inhibition (⊣)
